Blood Glucose (part 2 of 3)
Mus musculus, Comparative Toxicogenomics Database, MeSH D001786

- genipin inhibits the reaction [[Blood Glucose deficiency co-treated with Oxygen deficiency] results in decreased expression of NRF1 protein] (PMID 28477916)
- NUS1 gene mutant form promotes the reaction [Dietary Fats results in increased abundance of Blood Glucose] (PMID 33812996)
- NUS1 gene mutant form results in increased abundance of Blood Glucose (PMID 33812996)
- [Oxygen deficiency co-treated with Blood Glucose deficiency] results in decreased expression of OCLN mRNA (PMID 31816286)
- [Oxygen deficiency co-treated with Blood Glucose deficiency] results in decreased expression of OCLN protein (PMID 31816286)
- zafirlukast inhibits the reaction [[Oxygen deficiency co-treated with Blood Glucose deficiency] results in decreased expression of OCLN mRNA] (PMID 31816286)
- zafirlukast inhibits the reaction [[Oxygen deficiency co-treated with Blood Glucose deficiency] results in decreased expression of OCLN protein] (PMID 31816286)
- peoniflorin promotes the reaction [[Blood Glucose deficiency co-treated with Oxygen deficiency] results in increased phosphorylation of PIK3R1 protein] (PMID 29560022)
- [Blood Glucose deficiency co-treated with Oxygen deficiency] results in increased expression of PINK1 protein (PMID 28477916)
- genipin inhibits the reaction [[Blood Glucose deficiency co-treated with Oxygen deficiency] results in increased expression of PINK1 protein] (PMID 28477916)
- [Blood Glucose deficiency co-treated with Oxygen deficiency] results in decreased expression of PPARGC1A protein (PMID 28477916)
- genipin inhibits the reaction [[Blood Glucose deficiency co-treated with Oxygen deficiency] results in decreased expression of PPARGC1A protein] (PMID 28477916)
- sirtinol inhibits the reaction [genipin inhibits the reaction [[Blood Glucose deficiency co-treated with Oxygen deficiency] results in decreased expression of PPARGC1A protein]] (PMID 28477916)
- [Blood Glucose deficiency co-treated with Oxygen deficiency] results in decreased expression of PRKN protein (PMID 28477916)
- genipin inhibits the reaction [[Blood Glucose deficiency co-treated with Oxygen deficiency] results in decreased expression of PRKN protein] (PMID 28477916)
- sirtinol inhibits the reaction [genipin inhibits the reaction [[Blood Glucose deficiency co-treated with Oxygen deficiency] results in decreased expression of PRKN protein]] (PMID 28477916)
- [Oxygen deficiency co-treated with Blood Glucose deficiency] results in increased expression of PTGS2 mRNA (PMID 19640911)
- [Oxygen deficiency co-treated with Blood Glucose deficiency] results in increased expression of PTX3 mRNA (PMID 19640911)
- RARRES2 protein affects the abundance of Blood Glucose (PMID 22355640)
- [Blood Glucose deficiency co-treated with Oxygen deficiency] results in increased acetylation of RELA protein (PMID 31283913)
- sodium bisulfide inhibits the reaction [[Blood Glucose deficiency co-treated with Oxygen deficiency] results in increased acetylation of RELA protein] (PMID 31283913)
- N-(oxo-5,6-dihydrophenanthridin-2-yl)-N,N-dimethylacetamide hydrochloride inhibits the reaction [[Oxygen deficiency co-treated with Blood Glucose deficiency] results in increased expression of SELE mRNA] (PMID 16865091)
- [Oxygen deficiency co-treated with Blood Glucose deficiency] results in increased expression of SELE mRNA (PMID 16865091)
- [Oxygen deficiency co-treated with Blood Glucose deficiency] results in increased expression of SEPTIN4 protein (PMID 35258167)
- [Blood Glucose deficiency co-treated with Oxygen deficiency] results in decreased expression of SIRT1 protein (PMID 28477916)
- genipin inhibits the reaction [[Blood Glucose deficiency co-treated with Oxygen deficiency] results in decreased expression of SIRT1 protein] (PMID 28477916)
- Octreotide inhibits the reaction [[[Oxygen deficiency co-treated with Blood Glucose deficiency] co-treated with [Oxygen co-treated with Blood Glucose]] results in decreased expression of SIRT1 mRNA] (PMID 35307376)
- [[Oxygen deficiency co-treated with Blood Glucose deficiency] co-treated with [Oxygen co-treated with Blood Glucose]] results in decreased expression of SIRT1 mRNA (PMID 35307376)
- sirtinol inhibits the reaction [genipin inhibits the reaction [[Blood Glucose deficiency co-treated with Oxygen deficiency] results in decreased expression of SIRT1 protein]] (PMID 28477916)
- SNHG12 mRNA promotes the reaction [Octreotide inhibits the reaction [[[Oxygen deficiency co-treated with Blood Glucose deficiency] co-treated with [Oxygen co-treated with Blood Glucose]] results in decreased expression of SIRT1 mRNA]] (PMID 35307376)
- Octreotide inhibits the reaction [[[Oxygen deficiency co-treated with Blood Glucose deficiency] co-treated with [Oxygen co-treated with Blood Glucose]] results in decreased expression of SNHG12 mRNA] (PMID 35307376)
- [[Oxygen deficiency co-treated with Blood Glucose deficiency] co-treated with [Oxygen co-treated with Blood Glucose]] results in decreased expression of SNHG12 mRNA (PMID 35307376)
- SNHG12 mRNA promotes the reaction [Octreotide inhibits the reaction [[[Oxygen deficiency co-treated with Blood Glucose deficiency] co-treated with [Oxygen co-treated with Blood Glucose]] results in decreased expression of SQSTM1 mRNA]] (PMID 35307376)
- SNHG12 mRNA promotes the reaction [Octreotide inhibits the reaction [[[Oxygen deficiency co-treated with Blood Glucose deficiency] co-treated with [Oxygen co-treated with Blood Glucose]] results in decreased expression of TAF15 mRNA]] (PMID 35307376)
- SNHG12 mRNA promotes the reaction [Octreotide inhibits the reaction [[[Oxygen deficiency co-treated with Blood Glucose deficiency] co-treated with [Oxygen co-treated with Blood Glucose]] results in decreased expression of YAP1 mRNA]] (PMID 35307376)
- [Oxygen deficiency co-treated with Blood Glucose deficiency] results in increased expression of SOCS3 mRNA (PMID 19640911)
- [Oxygen deficiency co-treated with Blood Glucose deficiency] results in increased expression of SPP1 mRNA (PMID 19640911)
- [Blood Glucose deficiency co-treated with Oxygen deficiency] results in increased expression of SQSTM1 protein (PMID 28477916)
- epigallocatechin gallate inhibits the reaction [[Oxygen deficiency co-treated with Blood Glucose deficiency] results in decreased expression of SQSTM1 protein] (PMID 34740634)
- genipin inhibits the reaction [[Blood Glucose deficiency co-treated with Oxygen deficiency] results in increased expression of SQSTM1 protein] (PMID 28477916)
- Octreotide inhibits the reaction [[[Oxygen deficiency co-treated with Blood Glucose deficiency] co-treated with [Oxygen co-treated with Blood Glucose]] results in decreased expression of SQSTM1 protein] (PMID 35307376)
- [[Oxygen deficiency co-treated with Blood Glucose deficiency] co-treated with [Oxygen co-treated with Blood Glucose]] results in decreased expression of SQSTM1 protein (PMID 35307376)
- [Oxygen deficiency co-treated with Blood Glucose deficiency] results in decreased expression of SQSTM1 protein (PMID 34740634)
- Octreotide inhibits the reaction [[[Oxygen deficiency co-treated with Blood Glucose deficiency] co-treated with [Oxygen co-treated with Blood Glucose]] results in decreased expression of TAF15 mRNA] (PMID 35307376)
- [[Oxygen deficiency co-treated with Blood Glucose deficiency] co-treated with [Oxygen co-treated with Blood Glucose]] results in decreased expression of TAF15 mRNA (PMID 35307376)
- [Blood Glucose deficiency co-treated with Oxygen deficiency] results in decreased expression of TFAM protein (PMID 28477916)
- genipin inhibits the reaction [[Blood Glucose deficiency co-treated with Oxygen deficiency] results in decreased expression of TFAM protein] (PMID 28477916)
- [Blood Glucose deficiency co-treated with Oxygen deficiency] results in increased expression of TGFB1 protein (PMID 29560022)
- HU 308 promotes the reaction [[Blood Glucose deficiency co-treated with Oxygen deficiency] results in increased expression of TGFB1 protein] (PMID 29560022)
- iodopravadoline inhibits the reaction [peoniflorin promotes the reaction [[Blood Glucose deficiency co-treated with Oxygen deficiency] results in increased expression of TGFB1 protein]] (PMID 29560022)
- peoniflorin promotes the reaction [[Blood Glucose deficiency co-treated with Oxygen deficiency] results in increased expression of TGFB1 protein] (PMID 29560022)
- [Oxygen deficiency co-treated with Blood Glucose deficiency] results in decreased expression of TJP1 mRNA (PMID 31816286)
- [Oxygen deficiency co-treated with Blood Glucose deficiency] results in decreased expression of TJP1 protein (PMID 31816286)
- [Oxygen deficiency co-treated with Blood Glucose deficiency] results in increased degradation of TJP1 protein (PMID 23876515)
- zafirlukast inhibits the reaction [[Oxygen deficiency co-treated with Blood Glucose deficiency] results in decreased expression of TJP1 mRNA] (PMID 31816286)
- zafirlukast inhibits the reaction [[Oxygen deficiency co-treated with Blood Glucose deficiency] results in decreased expression of TJP1 protein] (PMID 31816286)
- [Oxygen deficiency co-treated with Blood Glucose deficiency] results in increased expression of TM4SF1 mRNA (PMID 19640911)
- [Blood Glucose deficiency co-treated with Oxygen deficiency] results in increased expression of TNF protein (PMID 29560022, 31283913)
- HU 308 inhibits the reaction [[Blood Glucose deficiency co-treated with Oxygen deficiency] results in increased expression of TNF protein] (PMID 29560022)
- iodopravadoline inhibits the reaction [peoniflorin inhibits the reaction [[Blood Glucose deficiency co-treated with Oxygen deficiency] results in increased expression of TNF protein]] (PMID 29560022)
- N-(oxo-5,6-dihydrophenanthridin-2-yl)-N,N-dimethylacetamide hydrochloride inhibits the reaction [[Oxygen deficiency co-treated with Blood Glucose deficiency] results in increased expression of TNF mRNA] (PMID 16865091)
- N-(oxo-5,6-dihydrophenanthridin-2-yl)-N,N-dimethylacetamide hydrochloride inhibits the reaction [[Oxygen deficiency co-treated with Blood Glucose deficiency] results in increased expression of TNF protein] (PMID 16865091)
- Octreotide inhibits the reaction [[[Oxygen deficiency co-treated with Blood Glucose deficiency] co-treated with [Oxygen co-treated with Blood Glucose]] results in increased secretion of TNF protein] (PMID 35307376)
- [[Oxygen deficiency co-treated with Blood Glucose deficiency] co-treated with [Oxygen co-treated with Blood Glucose]] results in increased secretion of TNF protein (PMID 35307376)
- [Oxygen deficiency co-treated with Blood Glucose deficiency] results in increased expression of TNF mRNA (PMID 16865091)
- [Oxygen deficiency co-treated with Blood Glucose deficiency] results in increased expression of TNF protein (PMID 16865091)
- [Oxygen deficiency co-treated with Blood Glucose deficiency] results in increased secretion of TNF protein (PMID 35258167)
- peoniflorin inhibits the reaction [[Blood Glucose deficiency co-treated with Oxygen deficiency] results in increased expression of TNF protein] (PMID 29560022)
- sodium bisulfide inhibits the reaction [[Blood Glucose deficiency co-treated with Oxygen deficiency] results in increased expression of TNF protein] (PMID 31283913)
- [Oxygen deficiency co-treated with Blood Glucose deficiency] results in increased expression of TNFRSF12A mRNA (PMID 19640911)
- [Oxygen deficiency co-treated with Blood Glucose deficiency] results in increased expression of TTN mRNA (PMID 19640911)
- [Oxygen deficiency co-treated with Blood Glucose deficiency] results in increased expression of VCAM1 protein (PMID 29651748)
- [Oxygen deficiency co-treated with Blood Glucose deficiency] results in decreased expression of WWP2 protein (PMID 35258167)
- Octreotide inhibits the reaction [[[Oxygen deficiency co-treated with Blood Glucose deficiency] co-treated with [Oxygen co-treated with Blood Glucose]] results in decreased expression of YAP1 mRNA] (PMID 35307376)
- [[Oxygen deficiency co-treated with Blood Glucose deficiency] co-treated with [Oxygen co-treated with Blood Glucose]] results in decreased expression of YAP1 mRNA (PMID 35307376)

Effects on cell and tissue processes:
- 1-(3,4-dihydroxyphenyl)-3-(2-methoxyphenyl)prop-2-en-1-one inhibits the reaction [[Oxygen deficiency co-treated with Blood Glucose deficiency] results in increased apoptotic chromosome condensation], in Retinal Ganglion Cells (PMID 28063877)
- [Oxygen deficiency co-treated with Blood Glucose deficiency] results in increased apoptotic chromosome condensation, in Retinal Ganglion Cells (PMID 28063877)
- 1-(3,4-dihydroxyphenyl)-3-(2-methoxyphenyl)prop-2-en-1-one inhibits the reaction [[Oxygen deficiency co-treated with Blood Glucose deficiency] results in decreased cellular response to light stimulus], in Retina (PMID 28063877)
- LY96 promotes the reaction [[Oxygen deficiency co-treated with Blood Glucose deficiency] results in increased cellular response to light stimulus], in Retina (PMID 28063877)
- [Oxygen deficiency co-treated with Blood Glucose deficiency] results in decreased cellular response to light stimulus, in Retina (PMID 28063877)
- [Blood Glucose deficiency co-treated with Oxygen deficiency] results in decreased cytoplasmic sequestering of NF-kappaB, in Microglia, Cell Line, Transformed (PMID 29560022)
- HU 308 inhibits the reaction [[Blood Glucose deficiency co-treated with Oxygen deficiency] results in decreased cytoplasmic sequestering of NF-kappaB], in Microglia, Cell Line, Transformed (PMID 29560022)
- iodopravadoline inhibits the reaction [peoniflorin inhibits the reaction [[Blood Glucose deficiency co-treated with Oxygen deficiency] results in decreased cytoplasmic sequestering of NF-kappaB]], in Microglia, Cell Line, Transformed (PMID 29560022)
- iodopravadoline promotes the reaction [[Blood Glucose deficiency co-treated with Oxygen deficiency] results in decreased cytoplasmic sequestering of NF-kappaB], in Microglia, Cell Line, Transformed (PMID 29560022)
- peoniflorin inhibits the reaction [[Blood Glucose deficiency co-treated with Oxygen deficiency] results in decreased cytoplasmic sequestering of NF-kappaB], in Microglia, Cell Line, Transformed (PMID 29560022)
- 5-(3-methoxy-5-(4-methoxystyryl)phenoxy)-2,2-dimethylpentanoic acid analog inhibits the reaction [[Dietary Fats results in decreased glucose homeostasis] which results in increased abundance of Blood Glucose], in Serum (PMID 30745416)
- Acetylcysteine inhibits the reaction [[tributyltin results in decreased glucose homeostasis] which results in increased abundance of Blood Glucose], in Insulin-Secreting Cells, Cell Line (PMID 28180948)
- [Alloxan results in decreased glucose homeostasis] which results in increased abundance of Blood Glucose, in Blood (PMID 29077241)
- [aristolochic acid I results in decreased glucose homeostasis] which results in increased abundance of Blood Glucose, in Blood (PMID 31009690)
- benzyloxycarbonyl-valyl-alanyl-aspartyl-fluoromethane inhibits the reaction [[[triptolide co-treated with Lipopolysaccharides] results in decreased glucose homeostasis] which results in decreased abundance of Blood Glucose], in Serum (PMID 30633930)
- [[bexagliflozin affects glucose metabolic process] which affects glucose homeostasis] which results in decreased abundance of Blood Glucose, in Blood (PMID 21215314)
- [bisphenol A results in decreased glucose homeostasis] which results in increased abundance of Blood Glucose, in Serum (PMID 27502578)
- Blood Glucose promotes the reaction [geraniol results in increased glucose homeostasis], in Plasma (PMID 29070885)
- Blood Glucose promotes the reaction [[geraniol results in increased glucose homeostasis] which results in decreased abundance of Blood Glucose], in Plasma (PMID 29070885)
- CCR2 gene mutant form promotes the reaction [[Particulate Matter results in decreased glucose homeostasis] which results in increased abundance of Blood Glucose], in Plasma (PMID 28253935)
- [[Choline deficiency co-treated with Methionine deficiency] affects glucose homeostasis] which results in decreased abundance of Blood Glucose, in Serum (PMID 25178843)
- [cyanoginosin-LA affects glucose homeostasis] which results in decreased abundance of Blood Glucose, in Serum (PMID 33498948)
- [decabromobiphenyl ether results in decreased glucose homeostasis] which results in increased abundance of Blood Glucose, in Serum (PMID 30743236)
- [Dexamethasone results in increased glucose homeostasis] which affects the abundance of Blood Glucose, in Blood (PMID 27653037)
- Dibutyl Phthalate promotes the reaction [[[Streptozocin co-treated with Dietary Fats] results in decreased glucose homeostasis] which results in increased abundance of Blood Glucose], in Blood (PMID 29526571)
- [[Dietary Fats co-treated with Particulate Matter] results in decreased glucose homeostasis] which results in increased abundance of Blood Glucose, in Blood (PMID 27128347)
- [[Dietary Fats co-treated with Streptozocin] results in decreased glucose homeostasis] which results in increased abundance of Blood Glucose, in Serum (PMID 33812996)
- [Dietary Fats results in decreased glucose homeostasis] which results in increased abundance of Blood Glucose, in Serum (PMID 27960282, 28077572, 30745416)
- [Dietary Fats results in decreased glucose homeostasis] which results in increased abundance of Blood Glucose, in Blood (PMID 24680988, 26397111, 27605626)
- [[Dietary Fats results in increased susceptibility to Chlorpyrifos] which results in decreased glucose homeostasis] which results in decreased abundance of Blood Glucose, in Serum (PMID 29097212)
- [Diethylhexyl Phthalate results in decreased glucose homeostasis] which results in decreased abundance of Blood Glucose, in Serum (PMID 30660623)
- [Folic Acid deficiency results in decreased glucose homeostasis] which results in increased abundance of Blood Glucose, in Serum (PMID 30153273)
- [fosbretabulin results in increased glucose homeostasis] which results in decreased abundance of Blood Glucose, in Blood (PMID 18434188)
- G6PC2 gene mutant form promotes the reaction [[Dexamethasone results in increased glucose homeostasis] which affects the abundance of Blood Glucose], in Blood (PMID 27653037)
- [geraniol results in increased glucose homeostasis] which results in decreased abundance of Blood Glucose, in Plasma (PMID 29070885)
- [ginsenoside Rb1 results in increased glucose homeostasis] which results in decreased abundance of Blood Glucose, in Blood (PMID 24749347)
- GLP1R protein promotes the reaction [[geraniol results in increased glucose homeostasis] which results in decreased abundance of Blood Glucose], in Plasma (PMID 29070885)
- [Huang Qi affects glucose homeostasis] which results in increased abundance of Blood Glucose, in Blood (PMID 37918281)
- [imeglimin affects glucose homeostasis] which results in decreased abundance of Blood Glucose, in Blood (PMID 38874179)
- [imidacloprid results in decreased glucose homeostasis] which results in increased abundance of Blood Glucose, in Serum (PMID 27960282)
- KCNMA1 gene mutant form inhibits the reaction [[Dietary Fats results in decreased glucose homeostasis] which results in increased abundance of Blood Glucose], in Blood (PMID 27605626)
- Lipopolysaccharides promotes the reaction [[triptolide results in decreased glucose homeostasis] which results in decreased abundance of Blood Glucose], in Serum (PMID 30633930)
- [Lipopolysaccharides results in decreased glucose homeostasis] which results in decreased abundance of Blood Glucose, in Serum (PMID 30633930)
- manganese(III)-tetrakis(4-benzoic acid)porphyrin inhibits the reaction [[Dietary Fats results in decreased glucose homeostasis] which results in increased abundance of Blood Glucose], in Blood (PMID 26397111)
- Melatonin inhibits the reaction [[Alloxan results in decreased glucose homeostasis] which results in increased abundance of Blood Glucose], in Blood (PMID 29077241)
- [Metformin results in increased glucose homeostasis] which results in decreased abundance of Blood Glucose, in Plasma (PMID 29070885)
- [Methionine deficiency affects glucose homeostasis] which results in decreased abundance of Blood Glucose, in Serum (PMID 25178843)
- [[Methionine deficiency co-treated with Choline deficiency] results in decreased glucose homeostasis] which results in decreased abundance of Blood Glucose, in Liver (PMID 28100771)
- Methionine inhibits the reaction [[[Choline deficiency co-treated with Methionine deficiency] affects glucose homeostasis] which results in decreased abundance of Blood Glucose], in Serum (PMID 25178843)
- [microcystin RR affects glucose homeostasis] which results in decreased abundance of Blood Glucose, in Serum (PMID 33498948)
- [microcystin YR affects glucose homeostasis] which results in decreased abundance of Blood Glucose, in Serum (PMID 33498948)
- N-(3,5-bis(trifluoromethyl)phenyl)-5-chloro-2-hydroxybenzamide inhibits the reaction [[Particulate Matter affects glucose homeostasis] which results in increased abundance of Blood Glucose], in Blood (PMID 29635361)
- necrostatin-1 inhibits the reaction [[[triptolide co-treated with Lipopolysaccharides] results in decreased glucose homeostasis] which results in decreased abundance of Blood Glucose], in Serum (PMID 30633930)
- NUS1 protein inhibits the reaction [[[Dietary Fats co-treated with Streptozocin] results in decreased glucose homeostasis] which results in increased abundance of Blood Glucose], in Serum (PMID 33812996)
- obeticholic acid inhibits the reaction [[Dietary Fats results in decreased glucose homeostasis] which results in increased abundance of Blood Glucose], in Serum (PMID 30745416)
- [Panax notoginseng extract results in increased glucose homeostasis] which results in decreased abundance of Blood Glucose, in Blood (PMID 24749347)
- [Particulate Matter affects glucose homeostasis] which results in increased abundance of Blood Glucose, in Blood (PMID 29635361)
- [Particulate Matter results in decreased glucose homeostasis] which results in increased abundance of Blood Glucose, in Plasma (PMID 28253935)
- Pentoxifylline inhibits the reaction [[Alloxan results in decreased glucose homeostasis] which results in increased abundance of Blood Glucose], in Blood (PMID 29077241)
